HS1BP3-IT1 (Homo sapiens): relations recorded in Comparative Toxicogenomics Database

HS1BP3-IT1 is affected by S-(1,2-dichlorovinyl)-L-cysteine [PMID 35811015]; aristolochic acid A [PMID 33212167]; birabresib [PMID 35486664]; perfluorononanoic acid [PMID 32588087]; propofol [PMID 35238236]; sodium arsenite [PMID 29301061].